alpha-fluoromethylhistidine
Homo sapiens, Comparative Toxicogenomics Database, MeSH C028309

Interactions in context:
- alpha-fluoromethylhistidine binds to and results in decreased activity of HDC protein (PMID 35151785)
